Relations of Homo sapiens NSMCE3 in Comparative Toxicogenomics Database, through Pathway Commons
This database curates links between chemicals and genes. Its gene-to-gene pairs are inferred by rule, often only because both genes are linked to the same chemical, so the cited papers may not show a direct effect.

NSMCE3 has its state changed by OGA.
NSMCE3 is affected by Arsenic [PMID 25304211]; N(alpha)-methyl-L-tryptophan [PMID 31054353]; aristolochic acid A [PMID 33212167]; benzo[a]pyrene [PMID 27901495]; cyclosporin A [PMID 25562108]; disodium selenite [PMID 18175754]; enzyme inhibitor [PMID 23301498]; sunitinib [PMID 31533062]; urethane [PMID 28818685].